MNXR168326: reaction in the MetaNetX namespace

Reaction: cholesteryl (9Z-octadecenoate) [side 1] = cholesteryl (9Z-octadecenoate) [side 2]
Mass and charge balanced. Transport between compartments.
Compounds:
- cholesteryl (9Z-octadecenoate) (MNXM730830; chebi:46898), C45H78O2, charge 0, SMILES CCCCCCCC/C=C\CCCCCCCC(=O)O[C@H]1CC[C@@]2(C)C(=CC[C@H]3[C@@H]4CC[C@H]([C@H](C)CCCC(C)C)[C@@]4(C)CC[C@@H]32)C1

The same reaction in each source database:
- Rhea 43348: cholesteryl (9Z-octadecenoate)(in) = cholesteryl (9Z-octadecenoate)(out)
